EC 2.8.4.1: coenzyme-B sulfoethylthiotransferase (BRENDA) (part 4 of 4)

Lyu, Z.; Shao, N.; Chou, C.W.; Shi, H.; Patel, R.; Duin, E.C.; Whitman, W.B. Posttranslational methylation of arginine in methyl coenzyme M reductase has a profound impact on both methanogenesis and growth of Methanococcus maripaludis (2020), J. Bacteriol., 202, e00654-19 .
Organisms: Methanococcus maripaludis, Methanococcus maripaludis LL
Protein: mcrA (Q6LWZ5), mcrB (Q6LWZ9), mcrG (Q6LWZ6) (encoding subunit A, B, and G) [Methanococcus maripaludis, Methanococcus maripaludis LL]
Natural substrates and products: methyl-CoM + CoB <=> CoM-S-S-CoB + methane [Methanococcus maripaludis, Methanococcus maripaludis LL]
Cofactors: F-430 (coenzyme F430, during enzymatic catalysis, the Ni(I) of coenzyme F430 seen to attack the sulfur atom of methyl coenzyme M, producing a methyl radical intermediate) [Methanococcus maripaludis]
Function: the enzyme possesses two identical active sites, each of which contains up to five posttranslationally modified amino acid residues. Role of Mmp10 in Mcr methylation on Arg275 and function in methogenesis,mutational analysis, overview [Methanococcus maripaludis]; physiological function (roles of Mcr in the global carbon cycle. CH4 is an important biofuel as well as a potential feedstock for the chemical industry if it can be converted by Mcr to a liquid biofuel with a high energy density. CH4 is also a potent greenhouse gas, increases of which are contributing to global warming) [Methanococcus maripaludis]
Post-translational modification: alkylation (the posttranslational methylation of arginine in methyl coenzyme M reductase has a profound impact on both methanogenesis and growth of Methanococcus maripaludis. Protein Mmp10 is necessary for arginine methylation. Replacement of the only conserved His residue in the C-terminal half of Mmp10 with either G or F results in a loss of less than 1% of Arg275 methylation) [Methanococcus maripaludis]; the McrA subunit possesses up to five highly conserved but not universal posttranslational modifications (PTMs) at its active site, including 1-N-methyl-His261, 5-C-(S)-methyl-Arg275, 2-(S)-methyl-Gln403, and thio-Gly448, which are all found within the McrA subunit [Methanococcus maripaludis]
Variants: markerless deletion of methanogenesis marker protein 10 (Mmp10), encoded by gene mmpX, can play an important role in methanogenesis. To systematically examine its physiological role, mmpX (locus tag MMP1554), the deletion of gene encoding Mmp10 in Methanococcus maripaludis results in the complete loss of the 5-C-(S)-methylarginine PTM of residue 275 in the McrA subunit. When the DELTAmmpX mutant is complemented with the wild-type gene expressed by either a strong or a weak promoter, methylation is fully restored. Compared to the parental strain, maximal rates of methane formation by whole cells are reduced by 40 to 60% in the DELTAmmpX mutant. The reduction in activity is fully reversed by the complement with the strong promoter. Site-directed mutagenesis of mmpX result in a differential loss of arginine methylation among the mutants in vivo. Construction of diverse mutant strains from parental strain S0001, and phenotypes, overview [Methanococcus maripaludis]
Subunits: heterotrimer [Methanococcus maripaludis]
Temperature optimum: 37 °C (assay at) [Methanococcus maripaludis]
Stability: over 90% of the activity of resting cells harboring enzyme Mcr is lost within 1 h, Mcr from Methanococcus maripaludis is very unstable even in cell extracts [Methanococcus maripaludis]
Application: biofuel production (CH4 is an important biofuel as well as a potential feedstock for the chemical industry if it can be converted by Mcr to a liquid biofuel with a high energy density) [Methanococcus maripaludis]; environmental protection (metabolization of methane can positively influence the environment) [Methanococcus maripaludis]
Names used: MCR [Methanococcus maripaludis]; mcrA (subunit A) [Methanococcus maripaludis]; mcrB (subunit B) [Methanococcus maripaludis]; mcrG (subunit G) [Methanococcus maripaludis]; MMP1555 [Methanococcus maripaludis]; MMP1558 [Methanococcus maripaludis]; MMP1559 [Methanococcus maripaludis]

Hua, Z.S.; Wang, Y.L.; Evans, P.N.; Qu, Y.N.; Goh, K.M.; Rao, Y.Z.; Qi, Y.L.; Li, Y.X.; Huang, M.J.; Jiao, J.Y.; Chen, Y.T.; Mao, Y.P.; Shu, W.S.; Hozzein, W.; Hedlund, B.P.; Tyson, G.W.; Zhang, T.; Li, W.J. Insights into the ecological roles and evolution of methyl-coenzyme M reductase-containing hot spring Archaea (2019), Nat. Commun., 10, 4574 .
Organisms: Archaeoglobi, Candidatus Nezhaarchaeota archaeon, Candidatus Verstraetearchaeota, Hadesarchaea archaeon, Thaumarchaeota
Natural substrates and products: methyl-CoM + CoB -> CoM-S-S-CoB + methane [Thaumarchaeota, Candidatus Verstraetearchaeota, Candidatus Nezhaarchaeota archaeon, Hadesarchaea archaeon, Archaeoglobi]
Cofactors: F-430 (coenzyme F430) [Thaumarchaeota, Candidatus Verstraetearchaeota, Candidatus Nezhaarchaeota archaeon, Hadesarchaea archaeon, Archaeoglobi]
Function: evolution (analysis of mcr-containing archaeal metagenome-assembled genomes (MAGs) from several hot springs, phylogenetic analysis, and evolution of methyl-coenzyme M reductase-containing hot spring Archaea, overview. A hydrothermal origin for these microorganisms is predicted based on optimal growth temperature predictions. Methane/alkane oxidation or methanogenesis at high temperature likely existed in a common archaeal ancestor) [Thaumarchaeota, Candidatus Nezhaarchaeota archaeon, Hadesarchaea archaeon, Archaeoglobi]; evolution (analysis of mcr-containing archaeal metagenome-assembled genomes (MAGs) from several hot springs, phylogenetic analysis, and evolution of methyl-coenzyme M reductase-containing hot spring Archaea, overview. A hydrothermal origin for these microorganisms is predicted based on optimal growth temperature predictions. Methane/alkane oxidation or methanogenesis at high temperature likely existed in a common archaeal ancestor. Five mcr-containing MAGs are identified as Verstraetearchaeota) [Candidatus Verstraetearchaeota]; metabolism (overview of metabolic potentials in mcr-containing MAGs) [Thaumarchaeota, Candidatus Verstraetearchaeota, Candidatus Nezhaarchaeota archaeon, Hadesarchaea archaeon, Archaeoglobi]
Cloning: gene mcr, sequencing and analysis of mcr-containing archaeal metagenome-assembled genomes (MAGs) from several hot springs, phylogenetic analysis [Thaumarchaeota, Candidatus Verstraetearchaeota, Candidatus Nezhaarchaeota archaeon, Hadesarchaea archaeon, Archaeoglobi]
Names used: MCR [Thaumarchaeota, Candidatus Verstraetearchaeota, Candidatus Nezhaarchaeota archaeon, Hadesarchaea archaeon, Archaeoglobi]; methyl-coenzyme M reductase [Thaumarchaeota, Candidatus Verstraetearchaeota, Candidatus Nezhaarchaeota archaeon, Hadesarchaea archaeon, Archaeoglobi]

Su, J.; Yang, X.; He, J.; Zhang, Y.; Duan, X.; Wang, R.; Shen, W. Methyl-coenzyme M reductase-dependent endogenous methane enhances plant tolerance against abiotic stress and alters ABA sensitivity in Arabidopsis thaliana (2019), Plant Mol. Biol., 101, 439-454 .
Organisms: Methanothermobacter marburgensis, Methanothermobacter marburgensis ATCC BAA-927, Methanothermobacter marburgensis DSM 2133, Methanothermobacter marburgensis JCM 14651, Methanothermobacter marburgensis Marburg, Methanothermobacter marburgensis NBRC 100331, Methanothermobacter marburgensis OCM 82
Protein: mcrA (P11558), mcrB (P11560), mcrG (P11562) (subunits alpha, beta, and gamma; Methanobacterium thermoautotrophicum) [Methanothermobacter marburgensis, Methanothermobacter marburgensis ATCC BAA-927, Methanothermobacter marburgensis DSM 2133, Methanothermobacter marburgensis JCM 14651, Methanothermobacter marburgensis Marburg, Methanothermobacter marburgensis NBRC 100331, Methanothermobacter marburgensis OCM 82]
Natural substrates and products: methyl-CoM + CoB -> CoM-S-S-CoB + methane [Methanothermobacter marburgensis, Methanothermobacter marburgensis Marburg, Methanothermobacter marburgensis ATCC BAA-927, Methanothermobacter marburgensis NBRC 100331, Methanothermobacter marburgensis JCM 14651, Methanothermobacter marburgensis DSM 2133, Methanothermobacter marburgensis OCM 82]
Cofactors: F-430 (coenzyme F430) [Methanothermobacter marburgensis]
Metals and ions: Ni2+ (contained in the coenzyme F430) [Methanothermobacter marburgensis]
Variants: methyl-coenzyme M reductase-dependent methane production enhances plant tolerance against abiotic stress and alters abscisic acid (ABA) sensitivity in Arabidopsis thaliana expressing enzyme MtMCR from Methanobacterium thermoautotrophicum, phenotype, overview. MCR-dependent endogenous CH4 enhances abiotic tolerance during seed germination and post-germination stages. MCR-dependent CH4-triggers the salinity and osmotic stress tolerance via the reestablishment of redox homeostasis [Methanothermobacter marburgensis]
Subunits: trimer (methyl coenzyme M reductase (MCR) is composed of three subunits, alpha2, beta2, and gamma2) [Methanothermobacter marburgensis]
Cloning: recombinant enzyme constitutive expression in Arabidopsis thaliana under the control of CaMV35S promoter via an Agrobacterium-mediated floral-dip transformation, semi-quantitative RT-PCR and quantitative real-time PCR enzyme expression analysis [Methanothermobacter marburgensis]
Names used: MCR [Methanothermobacter marburgensis]; mcrA (subunit A) [Methanothermobacter marburgensis]; mcrB (subunit B) [Methanothermobacter marburgensis]; mcrG (subunit G) [Methanothermobacter marburgensis]; methyl-coenzyme M reductase [Methanothermobacter marburgensis]; MtMCR [Methanothermobacter marburgensis]

Nayak, D.D.; Liu, A.; Agrawal, N.; Rodriguez-Carerro, R.; Dong, S.H.; Mitchell, D.A.; Nair, S.K.; Metcalf, W.W. Functional interactions between posttranslationally modified amino acids of methyl-coenzyme M reductase in Methanosarcina acetivorans (2020), PLoS Biol., 18, e3000507 .
Organisms: Methanosarcina acetivorans, Methanosarcina acetivorans ATCC 35395, Methanosarcina acetivorans DSM 2834, Methanosarcina acetivorans JCM 12185
Protein: mcrA (Q8THH1) [Methanosarcina acetivorans, Methanosarcina acetivorans ATCC 35395, Methanosarcina acetivorans DSM 2834, Methanosarcina acetivorans JCM 12185]
Post-translational modification: alkylation (S-methylation of Cys472 in McrA by a SAM-dependent methyltransferase MA4545 or McmA belonging to the InterPro superfamily (UniProt ID Q8THH2). The DELTAmcmA mutant is viable on all growth substrates tested, relative to wild-type, the mutant grows 30% slower on DMS, and a 12% decrease in growth yield is observed on trimethylamine. Even though the S-methylation of Cys472 in McrA is dispensable in Methanosarcina acetivorans, it is clearly important for methanogenic growth on certain substrates. Conversion of Arg285 in McrA to 5-(S)-methylarginine depends on enzyme MamA. The L461-R491 peptide contains the Gly465 and Cys472 that are modified to thioglycine and S-methylcysteine by ycaO-tfuA and mcmA, respectively, as well as the didehydroaspartate at Asp470) [Methanosarcina acetivorans]; functional interactions between posttranslationally modified amino acids of methyl-coenzyme M reductase, overview. Modified McrA residues are independently installed [Methanosarcina acetivorans]; side-chain modification (the L461-R491 peptide contains the Gly465 and Cys472 that are modified to thioglycine and S-methylcysteine by ycaO-tfuA (MA0165/MA0164) and mcmA, respectively, as well as the didehydroaspartate at Asp470) [Methanosarcina acetivorans]
Variants: generation of side-chain mutants to gain molecular insights into the nature of the S-methylcysteine, thioglycine, and 5-(S)-methylarginine interactions and their influence on the activity and stability of MCR, structure-function analysis. The local structure near Gly465 (modified to ThioGly), Cys472 (modified to MeCys), and Arg285 (modified to MeArg) in wild type are compared to the local structure near the unmodified Gly465 residue, unmodified Cys472 residue, and unmodified Arg285 residue in MCR derived from the DELTAycaO-tfuA, DELTAmcmA, and DELTAmamA single mutants, respectively [Methanosarcina acetivorans]
Subunits: heterotrimer [Methanosarcina acetivorans]
Names used: MaMCR [Methanosarcina acetivorans]; mcrA (subunit A) [Methanosarcina acetivorans]

McKay, L.J.; Hatzenpichler, R.; Inskeep, W.P.; Fields, M.W. Occurrence and expression of novel methyl-coenzyme M reductase gene (mcrA) variants in hot spring sediments (2017), Sci. Rep., 7, 7252 .
Organisms: Candidatus Bathyarchaeota, Candidatus Verstraetearchaeota, Euryarchaeota
Protein: isolated in Yellowstone National Park (YNP, Wyoming, USA) from Washburn Hot Springs (WS) and Heart Lake Geyser Basin (HL) [Candidatus Bathyarchaeota, Candidatus Verstraetearchaeota, Euryarchaeota]
Natural substrates and products: methyl-CoM + CoB -> CoM-S-S-CoB + methane [Euryarchaeota, Candidatus Bathyarchaeota, Candidatus Verstraetearchaeota]
Cofactors: F-430 (coenzyme F430, rapid kinetic studies rule out methyl-Ni(III) and trap the MCRox1-silent intermediate. Identification of an MCRox1-like state, specifically a F430-Ni(III)-SCoM/CoBS- intermediate, from direct DFT calculations) [Euryarchaeota, Candidatus Bathyarchaeota, Candidatus Verstraetearchaeota]
Metals and ions: Ni2+ (contained in the coenzyme F430) [Euryarchaeota, Candidatus Bathyarchaeota, Candidatus Verstraetearchaeota]
Function: evolution (the marker gene for anaerobic methane cycling (mcrA) is more widespread in the Archaea than previously thought. Small-subunit (SSU) rRNA gene analyses indicate that Bathyarchaeota are predominant in seven of ten sediment layers, while the Verstraetearchaeota and Euryarchaeota occur in lower relative abundance. Targeted amplification of mcrA genes suggests that diverse taxa contribute to alkane cycling in geothermal environments. Two deeply-branching mcrA clades related to Bathyarchaeota are identified, while highly abundant verstraetearchaeotal mcrA sequences are also recovered. SSU rRNA gene survey of Archaea and phylogenetic analysis and distribution, overview) [Euryarchaeota, Candidatus Bathyarchaeota, Candidatus Verstraetearchaeota]; physiological function (the enzyme is involved in anaerobic alkane cycling) [Euryarchaeota, Candidatus Bathyarchaeota, Candidatus Verstraetearchaeota]
Names used: mcrA (gene name, encoding subunit A) [Euryarchaeota, Candidatus Bathyarchaeota, Candidatus Verstraetearchaeota]; methyl-coenzyme M reductase [Euryarchaeota, Candidatus Bathyarchaeota, Candidatus Verstraetearchaeota]

Deobald, D.; Adrian, L.; Sch๖ne, C.; Rother, M.; Layer, G. Identification of a unique Radical SAM methyltransferase required for the sp3-C-methylation of an arginine residue of methyl-coenzyme M reductase (2018), Sci. Rep., 8, 7404 .
Organisms: Methanosarcina acetivorans, Methanosarcina acetivorans ATCC 35395, Methanosarcina acetivorans DSM 2834, Methanosarcina acetivorans JCM 12185
Protein: mcrA (Q8THH1), MA_4550 (Q8THG7), MA_4547 (Q8THH0) (subunits A, B, and G; WWM1 and Mko4551 genotypes) [Methanosarcina acetivorans, Methanosarcina acetivorans ATCC 35395, Methanosarcina acetivorans DSM 2834, Methanosarcina acetivorans JCM 12185]
Natural substrates and products: methyl-CoM + CoB -> CoM-S-S-CoB + methane [Methanosarcina acetivorans, Methanosarcina acetivorans ATCC 35395, Methanosarcina acetivorans DSM 2834, Methanosarcina acetivorans JCM 12185]
Cofactors: F-430 (coenzyme F430) [Methanosarcina acetivorans]
Metals and ions: Ni2+ (contained in the coenzyme F430) [Methanosarcina acetivorans]
Function: malfunction (methylation mutant Mko4551 shows impaired growth under stress conditions) [Methanosarcina acetivorans]; metabolism (the last and methane-releasing step of methanogenesis is catalysed by the enzyme methyl-coenzyme M reductase (MCR)) [Methanosarcina acetivorans]
Post-translational modification: alkylation (enzyme MCR contains methylhistidine (His271) and methylcysteine (Cys472), as well as 5-C-(S)-methylarginine. A unique radical SAM methyltransferase is required for the sp3-C-methylation of the arginine residue of methyl-coenzyme M reductase, the a 5-C-(S)-methylarginine is located close to the active site of the enzyme. Deletion of the methyltransferase gene ma4551 in Methanosarcina acetivorans strain WWM1 leads to the production of an active MCR lacking the C-5-methylation of the respective arginine residue. The methylated arginine is important for MCR stability under stress conditions Identification of potential radical SAM methyltransferase genes in the genomes of methanogens, overview) [Methanosarcina acetivorans]; four amino acid modifications are reported to be present in McrA, namely methylhistidine (His271), methylcysteine (Cys472), thioglycine (Gly465) and didehydroaspartate (Asp470). Mass spectrometric analysis [Methanosarcina acetivorans]; side-chain modification (the enzyme contains thioglycine (Gly465) and didehydroaspartate (Asp470)) [Methanosarcina acetivorans]
Variants: methylation mutant Mko4551 shows impaired growth under stress conditions [Methanosarcina acetivorans]
Cloning: genetic organization of the mcr operon, overview [Methanosarcina acetivorans]
Names used: MCR [Methanosarcina acetivorans]; mcrA [Methanosarcina acetivorans]; mcrA (subunit A) [Methanosarcina acetivorans]; mcrB [Methanosarcina acetivorans]; mcrB (subunit B) [Methanosarcina acetivorans]; mcrG [Methanosarcina acetivorans]; mcrG (subunit G) [Methanosarcina acetivorans]; methyl-coenzyme M reductase [Methanosarcina acetivorans]

Wongnate, T.; Sliwa, D.; Ginovska, B.; Smith, D.; Wolf, M.W.; Lehnert, N.; Raugei, S.; Ragsdale, S.W. The radical mechanism of biological methane synthesis by methyl-coenzyme M reductase (2016), Science, 352, 953-958 .
Organisms: Methanothermobacter marburgensis
Protein: mcrA (P11558), mcrB (P11560), mcrG (P11562) (subunits A, B, and G encoded by genes mcrA, mcrB, and mcrG)
Reaction and mechanism: methyl-CoM + CoB = CoM-S-S-CoB + methane (radical mechanism of biological methane synthesis by methyl-coenzyme M reductase, overview. Transient kinetic, spectroscopic [ultraviolet-visible (UV-Vis), EPR, and MCD], and computational studies of the first step in the MCR catalytic mechanism are performed to trap and identify the key intermediates that differ between proposed mechanisms I and II)
Natural substrates and products: methyl-CoM + CoB -> CoM-S-S-CoB + methane
Substrates and products: the substrates bind inside a deep substrate channel with CoBSH nearer to the surface, stretching toward methyl-SCoM, which is close to F430
Cofactors: F-430 (coenzyme F430, rapid kinetic studies rule out methyl-Ni(III) and trap the MCRox1-silent intermediate. Identification of an MCRox1-like state, specifically a F430-Ni(III)-SCoM/CoBS- intermediate, from direct DFT calculations)
Metals and ions: Ni2+ (contained in the coenzyme F430)
KM: transient kinetic, spectroscopic [ultraviolet-visible (UV-Vis), EPR, and MCD], and computational studies of the first step in the MCR catalytic mechanism are performed to trap and identify the key intermediates that differ between proposed mechanisms I and II, detailed overview. Rapid kinetic studies rule out methyl-Ni(III) and trap the MCRox1-silent intermediate
Function: initial steps in three proposed mechanisms of MCR catalysis: (i) mechanism I involves nucleophilic attack of Ni(I)-MCRred1 on the methyl group of methyl-SCoM to generate a methyl-Ni(III) intermediate. This mechanism is similar to that of B12-dependent methyltransferases, which generate a methyl-cob(III) alamin intermediate. (ii) In mechanism II, Ni(I) attack on the sulfur atom of methyl-SCoM promotes the homolytic cleavage of the methyl-sulfur bond to produce a methyl radical and a Ni(II)-thiolate. (iii) Mechanism III involves nucleophilic attack of Ni(I) on the sulfur of methyl-SCoM to form a highly reactive methyl anion and Ni(III)-SCoM (MCRox1); physiological function (the enzyme that catalyzes the chemical step of methane synthesis or oxidation is methyl-coenzyme M reductase (MCR), which contains a nickel hydrocorphinate F430 at its active site. This reaction involves conversion of the methyl donor, methylcoenzyme M (methyl-SCoM), and the electron donor, coenzyme B (CoBSH, N-7-mercaptoheptanoylthreonine phosphate), to methane and the mixed disulfide CoBS-SCoM)
Variants: identifying the key intermediate in methanogenesis provides fundamental insights to develop better catalysts for producing and activating an important fuel and potent greenhouse gas
Subunits: heterotrimer
pH optimum: 7.6 (assay at)
Temperature optimum: 18-25 °C (assay at)
Names used: MCR; mcrA (subunit A); mcrB (subunit B); McrC (subunit C); methyl-coenzyme M reductase